Heart regeneration enabled by prrx1b Drer
Organism: Danio rerio
Type: Gene Ontology causal activity model
Gene products: prrx1b

Activities:
1. activity of prrx1b [PMID 34486669]
   is causally upstream of or within regulation of cardiac muscle cell proliferation [PMID 34486669]
2. activity of prrx1b [PMID 34486669]
   is causally upstream of or within cardiac muscle tissue regeneration [PMID 34486669]